Reaction: an [E2 ubiquitin-conjugating enzyme]-L-cysteine + a [protein]-3-O-ubiquitinyl-L-threonine = an [E2 ubiquitin-conjugating enzyme]-S-ubiquitinyl-L-cysteine + L-threonine residue
Mass and charge balanced.
Compounds:
- an [E2 ubiquitin-conjugating enzyme]-L-cysteine (MNXM147038; metacycM:Ubiquitin-carrier-protein-E2-L-cysteine), C3H5NOS*2, charge 0, SMILES [*]N[C@@H](CS)C([*])=O
- a [protein]-3-O-ubiquitinyl-L-threonine (MNXM744009; metacycM:Protein-3-O-Ubiquitinyl-L-threonine), C6H9N2O3*3, charge 0, SMILES [*]NCC(=O)O[C@H](C)[C@H](N[*])C([*])=O
- an [E2 ubiquitin-conjugating enzyme]-S-ubiquitinyl-L-cysteine (MNXM147042; metacycM:S-ubiquitinyl-UCP-E2-L-cysteine), C5H7N2O2S*3, charge 0, SMILES [*]NCC(=O)SC[C@H](N[*])C([*])=O
- L-threonine residue (MNXM729162; chebi:30013), C4H7NO2*2, charge 0, SMILES [*]N[C@H](C([*])=O)[C@@H](C)O

The same reaction in each source database:
- MetaCyc: an [E2 ubiquitin-conjugating enzyme]-S-ubiquitinyl-L-cysteine + a [protein]-L-threonine => an [E2 ubiquitin-conjugating enzyme]-L-cysteine + a [protein]-3-O-ubiquitinyl-L-threonine

Names: RCR-type E3 ubiquitin transferase
EC numbers: 2.3.2.33 (RCR-type E3 ubiquitin transferase)
Source identifiers: MetaCyc RXN-19962
MetaNetX MNXR164518
